# RutR regulon

Organism: Caulobacter crescentus CB15
Source: RegPrecise 3
Regulator type: Transcription factor
Regulation mode: repressor
Size: 5 genes in 2 operons
Method: comparative genomics reconstruction; positions are relative to the first gene's start codon

Regulated operons:
- rutR. Site: GTTTGACCAAATGGTCCAGA at -31 (score 5.7). Genes: rutR (CC2794): Transcriptional regulator RutR of pyrimidine catabolism, TetR family.
- rutB-rutC-rutD-rutA. Site: TCTGGACCATTTGGTCAAAC at -137 (score 5.5). Genes: rutB (CC2795): Peroxyureidoacrylate / ureidoacrylate amido hydrolase; rutC (CC2796): Aminoacrylate peracid reductase; rutD (CC2797): Aminoacrylate hydrolase; rutA (CC2798): Pyrimidine oxygenase.

Biological process: Pyrimidine utilization
Effector: Uracil
Regulator family: TetR
Regulator locus tag: CC2794
Regulog: RutR - Caulobacterales
